Caption: Process flow map for the care of patients with glioma (postintervention phase). AD = advanced directive; Chemo = chemotherapy; EMR = electronic medical record; NCCC = Norris Cotton Cancer Center, Lebanon, NH; N/O = neuro-oncology; N/S = neurosurgery, Rehab = rehabilitation facility; RT = radiation oncology; SW = social worker; TAT = turn-around time. [cloud shaped image] summarize key changes that were made at the respective steps of the process.
Paper: A clinical care pathway to improve the acute care of patients with glioma. Natalie B.V. Riblet, et al. Neurooncol Pract. 2016 Sep;3(3):145-153. PMC6668280, F1
Pathway figure: Process flow map for the care of patients with glioma (postintervention phase)
